Organism: Homo sapiens
Source: UniProt keyword, keyword

Members (142):
1. ACHE, ALPG, ALPI, ALPL, ALPP, ART1, ART3, ART4, BCAN, BST1, BST2, CA4, CD109, CD14, CD160, CD177, CD24, CD48, CD52, CD55, CD59, CDH13, CEACAM5, CEACAM6, CEACAM7, CEACAM8, CFC1, CNTFR, CNTN1, CNTN2, CNTN3, CNTN4, CNTN5, CNTN6, CPM, CPO, CRIPTO, DPEP1, DPEP2, DPEP3, EFNA1, EFNA2, EFNA3, EFNA4, EFNA5, ENPP6, FCGR3B, FOLR1, FOLR2, GAS1
2. GBP5, GFRA1, GFRA2, GFRA3, GFRA4, GLIPR1L1, GML, GP2, GPC1, GPC2, GPC3, GPC4, GPC5, GPC6, GPIHBP1, HJV, HYAL2, IGSF21, ITLN1, IZUMO1R, LSAMP, LY6D, LY6E, LY6G6C, LY6G6D, LY6H, LY6K, LY6L, LY6S, LYNX1, LYPD1, LYPD2, LYPD3, LYPD4, LYPD5, LYPD6, LYPD6B, LYPD8, MDGA1, MDGA2, MELTF, MMP17, MMP25, MSLN, NCAM1, NEGR1, NRN1, NRN1L, NT5E, NTM
3. NTNG1, NTNG2, OMG, OPCML, OTOA, PALM2AKAP2, PLAUR, PLET1, PRND, PRNP, PRSS21, PRSS41, PRSS42P, PRSS55, PSCA, RAET1G, RAET1L, RECK, RGMA, RGMB, RTN4R, RTN4RL1, RTN4RL2, SEMA7A, SMPDL3B, SPACA4, SPAM1, SPRN, TECTA, TECTB, TEX101, TFPI, THY1, TNFRSF10C, TREH, ULBP1, ULBP2, ULBP3, UMOD, VNN1, VNN2, XPNPEP2

Category: GPI-anchor